cdh6 (ZFIN:ZDB-GENE-050320-92)
Organism: Danio rerio
Type: Gene Ontology causal activity model

Annotated activities:
- cdh6 acts causally upstream of or within retina morphogenesis in camera-type eye [mutant phenotype: PMID 18506771]
- cdh6 acts causally upstream of or within pronephros development [mutant phenotype: PMID 17294363]